Myotubularin-related protein 2 (gene MTMR2, UniProt Q9Z2D1, HMDBP14120); also called Phosphatidylinositol-3,5-bisphosphate 3-phosphatase, Phosphatidylinositol-3-phosphate phosphatase

Organism: Mus musculus
EC: 3.1.3.95
Specific function: Phosphatase that acts on lipids with a phosphoinositol headgroup (PubMed:12045210, PubMed:16399794). Has phosphatase activity towards pho sphatidylinositol 3-phosphate and phosphatidylinositol 3,5-bisphosphate (PubMed:12045210, PubMed:16399794). Binds phosphatidylinositol 4-phosphate, phosphatidylinositol 5-phosphate, phosphatidylinositol 3,5-bisphosphate and phosphatidylinositol 3,4,5-trisphosphate (PubMed:12045210, PubMed:16399794). Stabilizes SBF2/MTMR13 at the membranes (PubMed:23297362). Specifically in peripheral nerves, stabilizes SBF2/MTMR13 protein (PubMed:23297362).
Domains: GRAM (PF02893), Myotub-related (PF06602)

Reactions:
reaction R00118 (experimental data)
reaction R00872 (experimental data)
reaction R02706 (experimental data)

Associated metabolites:
Phosphatidylinositol 3,4,5-trisphosphate

Pathways:
Inositol phosphate metabolism (map00562); Phosphatidylinositol signaling system (map04070)

Gene Ontology:
Biological process: negative regulation of myelination; dephosphorylation; neuron development; phosphatidylinositol dephosphorylation; inositol phosphate dephosphorylation; phosphatidylinositol metabolic process; positive regulation of early endosome to late endosome transport; negative regulation of receptor internalization; negative regulation of receptor catabolic process; negative regulation of excitatory postsynaptic membrane potential; dendritic spine maintenance; regulation of phosphatidylinositol dephosphorylation; negative regulation of endocytosis; myelin assembly
Cellular component: cytoplasm; synaptic membrane; cytosol; nucleus; axon; dendrite; perinuclear region of cytoplasm; intracellular membrane-bounded organelle; dendritic spine; early endosome membrane; synaptic vesicle; postsynaptic density; vacuolar membrane
Molecular function: protein tyrosine phosphatase activity; identical protein binding; phosphatidylinositol-3,5-bisphosphate 3-phosphatase activity; phosphatidylinositol phosphate phosphatase activity; phosphatidylinositol-3-phosphatase activity

References:
PMID 9736772, PMID 21183079, PMID 19468303, PMID 17242355, PMID 12045210, PMID 14530412, PMID 16399794